Heme Oxygenase-1 in Neuroinflammation and Brain Disorders
Roles of Heme Oxygenase-1 in Neuroinflammation and Brain Disorders. Yi-Hsuan Wu, et al. Antioxidants (Basel). 2022 May;11(5):923. PMC9137505, F2

Schematic representation of the HO-1 regulation and its role in the procession of neurodegeneration and neuroprotection. In neurodegeneration, proinflammatory factors induce HO-1 expression via MAPKs, NF-κB, and AP-1 in glial cells. However, several herbal medicines induce HO-1 expression via Nrf2-dependent pathway in neuronal cells, indicating the major route of HO-1 induction for neuroprotective function. Thus, in brain, the final impact of upregulated HO-1 is depend on the stimulatory factors, the activated signaling pathways, and the stimulated cell-type.

Automatic matches of the figure's words to Homo sapiens gene names (unchecked): NFKB1, FOS, FOSB, JUN, JUNB, JUND, HMOX1, GABPA, NFE2L2
